16,16-Dimethylprostaglandin E2
Sus scrofa, Comparative Toxicogenomics Database, MeSH D015064

16,16-Dimethylprostaglandin E2 results in increased expression of mRNA:
- NOS3 (PMID 10525081)

Interactions in context:
- 16,16-Dimethylprostaglandin E2 inhibits the reaction [Ibuprofen results in decreased expression of NOS3 mRNA] (PMID 10525081)
